MIR4477B (Homo sapiens): relations recorded in Comparative Toxicogenomics Database

MIR4477B is affected by S-(1,2-dichlorovinyl)-L-cysteine [PMID 35811015]; lipopolysaccharide [PMID 35811015].